Pathway figure: Drug target prediction and repurposing“Waterdrop” diagrams showing drug-target
Paper: Neural signaling modulates metabolism of gastric cancer. Hanne-Line Rabben, et al. iScience. 2021 Feb 19;24(2):102091. PMC7869004, F6
Candidate Homo sapiens genes, from OCR of the figure and alias matching: TES, GLS, SNAP25, PDP1, MTOR

Caption: Drug target prediction and repurposing“Waterdrop” diagrams showing drug-target. Interaction prediction and computational drug repositioning from transcriptomics data in mouse GC created in Ingenuity Pathway Analysis (IPA). Note: nodes of RAD001-targeted mTOR (marked in red), CPI-613-targeted PDP1 and/or α-KGDH (purple), BoNT-A-targeted SNAP25 (yellow), and DON/968/CB-839/BPTES-targeted GLS (light blue). Lines represent biological relationships between molecules that include proteins, genes, mRNAs, microRNAs, and metabolites, generated from differentially expressed drug target genes (only drug targets differentially expressed between mouse GC versus WT at p < 0.05, q < 0.05 are shown, light gray). Molecule nodes are fetched from RNA sequencing data in mouse GC versus WT, edges are generated based on causal information in the Ingenuity Knowledge Base. The overlay-tool in IPA is used to predict drugs for indicated nodes.See also .
